Complex: Casein kinase II (beta-dimer, alpha, alpha')
Species: Homo sapiens
Database: CORUM
Description: CK2 phosphorylates FCP1 and RAP74. Phosphorylation of FCP1 by CK2 inhibits the transcription elongation activity of FCP1.
Synonyms: CKII complex; CK2 complex; FCP1-specific kinase complex
Functions: protein phosphorylation; enzyme regulator activity; negative regulation of DNA-templated transcription, elongation
Cell line: HeLa cells
Purification: cosedimentation through density gradient
Reference: PMID 12591939

Subunits (3):
- CSNK2A1 (casein kinase 2 alpha 1): Casein kinase II subunit alpha; 1 copies
- CSNK2A2 (casein kinase 2 alpha 2): Casein kinase II subunit alpha'; 1 copies
- CSNK2B (casein kinase 2 beta): Casein kinase II subunit beta; 2 copies
